# Hedgehog
Organism: Homo sapiens
Source: SignaLink pathway

Members (41):
AKT1, ARRB1, BOC, BTRC, CDO1, CSNK1A1L, CSNK1E, CUL1, CUL3, DHH, DISP1, DISP3, DYRK1A, EVC, EVC2, EXTL1, GAS1, GLI1, GLI3, GLIS2, GPC3, GRK6, GSK3B, HHAT, HHIP, IHH, LRP2, MAP2K1, MTSS1, PIK3R2, PRKACA, PTCH1, PTCH2, RAB23, RBX1, SAP18, SHH, SMO, SPOP, STK36, SUFU